Pathway figure: Schematic representation of the anti-invasive effects of wogonin in LPS-stimulated MDA-MB-231 cells, via the 5-LO/BLT2 pathway
Paper: Wogonin suppresses the LPS-enhanced invasiveness of MDA-MB-231 breast cancer cells by inhibiting the 5-LO/BLT2 cascade. Ji-Hyun Go, et al. Int J Mol Med. 2018 Oct;42(4):1899-1908. PMC6108877, F7
Automatic matches of the figure's words to Homo sapiens gene names (unchecked): TLR4, MYD88, LTB

Caption: Schematic representation of the anti-invasive effects of wogonin in LPS-stimulated MDA-MB-231 cells, via the 5-LO/BLT2 pathway. TLR4, toll-like receptor 4; MyD88, myeloid differentiation primary response 88; 5-LO, 5-lipoxygenase; LTB4, leukotriene B4; BLT2, leukotriene B4 receptor 2; ERK, extracellular signal-regulated kinase; IL-8, interleukin-8; MMP-9, matrix metallopeptidase-9.
